MNXR145799: 5'-nucleotidase (dGMP)

Reaction: 2'-deoxyguanosine + phosphate = dGMP + H2O
Mass and charge balanced.
Compounds:
- 2'-deoxyguanosine (MNXM647; chebi:17172), C10H13N5O4, charge 0, SMILES NC1=NC2=C(N=CN2[C@H]2C[C@H](O)[C@@H](CO)O2)C(=O)N1
- phosphate (MNXM9; chebi:43474), HO4P, charge -2, SMILES [H]OP(=O)([O-])[O-]
- dGMP (MNXM736654; chebi:57673), C10H12N5O7P, charge -2, SMILES NC1=NC2=C(N=CN2[C@H]2C[C@H](O)[C@@H](COP(=O)([O-])[O-])O2)C(=O)N1
- H2O (WATER; mnx:WATER), H2O, charge 0, SMILES [H]O[H]
EC numbers: 3.1.3.2 (acid phosphatase); 3.1.3.31 (Deleted entry); 3.1.3.5 (5'-nucleotidase); 3.1.3.89 (5'-deoxynucleotidase)

The same reaction in each source database:
- BiGG NTD8 (5'-nucleotidase (dGMP)): Deoxyguanosine + Phosphate = DGMP C10H12N5O7P + H2O H2O
- BiGG NTD8l (5'-nucleotidase (dGMP), lysosomal): Deoxyguanosine + Phosphate = DGMP C10H12N5O7P + H2O H2O
- BiGG NTD8pp (5'-nucleotidase (dGMP)): Deoxyguanosine + Phosphate = DGMP C10H12N5O7P + H2O H2O
- KEGG R01968 (2'-deoxyguanosine 5'-monophosphate phosphohydrolase): dGMP + H2O <=> Deoxyguanosine + Orthophosphate
- MetaCyc RXN-14142: dGMP + H2O => 2'-deoxyguanosine + phosphate
- Rhea 29379: dGMP + H2O = 2'-deoxyguanosine + phosphate
- SABIO-RK 304: H2O + dGMP = Phosphate + Deoxyguanosine
- ModelSEED rxn01445 (2'-Deoxyguanosine 5'-monophosphate phosphohydrolase; 5'-nucleotidase (dGMP); R01968; dgmp nucleotidase): H2O + dGMP = Phosphate + Deoxyguanosine
- ModelSEED rxn29953 (5'-nucleotidase (dGMP); 2'-Deoxyguanosine 5'-monophosphate phosphohydrolase; NTD8pp; dgmp nucleotidase): H2O + dGMP = Phosphate + Deoxyguanosine
- ModelSEED rxn32325 (2'-Deoxyguanosine 5'-monophosphate phosphohydrolase; 5'-nucleotidase (dGMP); dgmp nucleotidase; rxn683_m): H2O + dGMP = Phosphate + Deoxyguanosine
- ModelSEED rxn32378 (2'-Deoxyguanosine 5'-monophosphate phosphohydrolase; 5'-nucleotidase (dGMP); dgmp nucleotidase; rxn683_v): H2O + dGMP = Phosphate + Deoxyguanosine
- VMH NTD8: Water + dGMP => hydrogenphosphate + Deoxyguanosine
- VMH NTD8l: Water + dGMP => hydrogenphosphate + Deoxyguanosine
